Possible Homo sapiens genes, matched automatically to the figure's text: AARS1, ACSS2, PDC, DPF2, TRIM33, ACLY, TAF1, HAT1, YEATS2

Caption: Crosstalk between lactylation and other PTMs. Lactylation exhibits intricate crosstalk with other acyl-based PTMs. Central metabolic pathways, including glycolysis and the TCA cycle, provide the essential acyl-CoA substrates for these modifications. The widespread sharing of enzymatic machinery provides the structural and functional basis for the acyl-mediated epigenetic regulatory network. Due to this overlap, a complex and competitive system is created in which the relative availability of each substrate and the metabolic state of the cell determine the balance between various PTMs, ultimately influencing the epigenetic and signaling landscape. PTMs, post-translational modifications; La, lactate/lactylation; KATs, lysine acetyltransferases; AARS1, alanyl-tRNA synthetase 1; ACSS2, acyl-CoA synthetase short-chain family member 2; HDACs, histone deacetylases; SIRTs, sirtuins; Brg1, Brahma-related gene-1; DPF2, double PHD fingers 2; GTPSCS, succinyl-CoA synthetase; TRIM33, tripartite motif-containing 33; PDC, pyruvate dehydrogenase complex; α-KG, α-ketoglutarate; SCS, succinyl-CoA synthetase; ACLY, ATP-citrate lyase; BRDs, bromodomain-containing proteins; TAF1, TATA-box binding protein associated factor 1; Ac, acetylation; R-BHB, R-3-hydroxybutyrate; ENL, eleven-nineteen leukemia protein; Bhb, β-hydroxybutyrylation; CPT1A, carnitine palmitoyltransferase 1A; HAT1, histone acetyltransferase 1; Su, succinylation; GAS41, glioma-amplified sequence 41; Cr, crotonylation
Paper: Lactylation enzymes in cancer: Mechanisms and novel therapeutic approaches (Review). Guiyang Tang, et al. Oncol Lett. 2026 Jun;31(6). PMC13088250, F4
Pathway figure: Crosstalk between lactylation and other PTMs
